Pathway: protoheme biosynthesis
Organism: Aeromonas hydrophila subsp. hydrophila (strain ATCC 7966 / DSM 30187 / BCRC 13018 / CCUG 14551 / JCM 1027 / KCTC 2358 / NCIMB 9240 / NCTC 8049)

Class: Porphyrin-containing compound metabolism

Sub-pathway: protoheme from protoporphyrin-IX
Step 1 of 1: Ferrochelatase, gene hemH (AHA_2488), UniProt A0KL51, EC 4.98.1.1
  heme b + 2 H(+) = protoporphyrin IX + Fe(2+) [RHEA:22584]
  Location: Cytoplasm
  Evidence for the pathway: by sequence model
